DUMP biosynthesis in Alcanivorax borkumensis (strain ATCC 700651 / DSM 11573 / NCIMB 13689 / SK2)

Class: Pyrimidine metabolism

Sub-pathway: dUMP from dCTP (dUTP route)
Step 1 of 2: dCTP deaminase, gene dcd (ABO_1577), UniProt Q0VP73, EC 3.5.4.13
  dCTP + H2O + H(+) = dUTP + NH4(+) [RHEA:22680]
  Evidence for the pathway: by sequence model
Step 2 of 2: Deoxyuridine 5'-triphosphate nucleotidohydrolase, gene dut (ABO_0212), UniProt Q0VT60, EC 3.6.1.23
  dUTP + H2O = dUMP + diphosphate + H(+) [RHEA:10248]
  Cofactors: Mg(2+)
  Evidence for the pathway: by sequence model
